nucleotide diphosphatase
Rhea reaction RHEA:28534 (part 1 of 2)

Enzyme classification: EC 3.6.1.9, nucleotide diphosphatase
Equation: dTTP + H2O = dTMP + diphosphate + H(+)
Left side:
- dTTP [dTTP(4−)]: CHEBI:37568; formula C10H13N2O14P3, charge -4; SMILES Cc1cn([C@H]2C[C@H](O)[C@@H](COP(=O)([O-])OP(=O)([O-])OP(=O)([O-])[O-])O2)c(=O)[nH]c1=O
- H2O [water]: CHEBI:15377; formula H2O, charge 0; SMILES O
Right side:
- dTMP [dTMP(2−)]: CHEBI:63528; formula C10H13N2O8P, charge -2; SMILES Cc1cn([C@H]2C[C@H](O)[C@@H](COP(=O)([O-])[O-])O2)c(=O)[nH]c1=O
- diphosphate [diphosphate(3−)]: CHEBI:33019; formula HO7P2, charge -3; SMILES O=P([O-])([O-])OP(=O)([O-])O
- H(+) [hydron]: CHEBI:15378; formula H, charge 1; SMILES [H+]
Reaction SMILES (left to right): CC1=CN([C@H]2C[C@H](O)[C@@H](COP(=O)([O-])OP(=O)([O-])OP(=O)([O-])[O-])O2)C(=O)NC1=O.[H]O[H]>>CC1=CN([C@H]2C[C@H](O)[C@@H](COP(=O)([O-])[O-])O2)C(=O)NC1=O.O=P([O-])([O-])OP(=O)([O-])O.[H+]
Status: approved, chemically balanced.
Gene Ontology function: GO:0036218 dTTP diphosphatase activity
Cross-references: EcoCyc RXN0-5107; MetaCyc RXN0-5107
Specific form of: a 2'-deoxyribonucleoside 5'-triphosphate + H2O = a 2'-deoxyribonucleoside 5'-phosphate + diphosphate + H(+) (RHEA:44644)

Enzymes curated in Swiss-Prot (317 proteins, 307 organisms):
- Bacillus subtilis (strain 168): maf, dTTP/UTP pyrophosphatase (Q02169; experimental; PMID:24210219)
- Escherichia coli (strain K12): yhdE, dTTP/UTP pyrophosphatase (P25536; experimental; PMID:24210219, PMID:25658941, PMID:28811554); nudI, Nucleoside triphosphatase NudI (P52006; experimental; PMID:16766526)
- Homo sapiens (Human): ASMTL, Probable bifunctional dTTP/UTP pyrophosphatase/methyltransferase protein (O95671; experimental; PMID:24210219)
- Saccharomyces cerevisiae (strain ATCC 204508 / S288c) (Baker's yeast): YOR111W, dTTP/UTP pyrophosphatase (Q99210; experimental; PMID:24210219)
- Acetivibrio thermocellus (strain ATCC 27405 / DSM 1237 / JCM 9322 / NBRC 103400 / NCIMB 10682 / NRRL B-4536 / VPI 7372) (Clostridium thermocellum): Cthe_0087, dTTP/UTP pyrophosphatase (A3DBJ9; by sequence model)
- Acholeplasma laidlawii (strain PG-8A): ACL_1383, dTTP/UTP pyrophosphatase (A9NE14; by sequence model)
- Acinetobacter baylyi (strain ATCC 33305 / BD413 / ADP1): ACIAD0829, dTTP/UTP pyrophosphatase (Q6FDX8; by sequence model)
- Agathobacter rectalis (strain ATCC 33656 / DSM 3377 / JCM 17463 / KCTC 5835 / VPI 0990) (Eubacterium rectale): EUBREC_3290, dTTP/UTP pyrophosphatase (C4ZDP0; by sequence model)
- Agrobacterium fabrum (strain C58 / ATCC 33970) (Agrobacterium tumefaciens (strain C58)): maf1, dTTP/UTP pyrophosphatase (Q8UHX5; by sequence model)
- Akkermansia muciniphila (strain ATCC BAA-835 / DSM 22959 / JCM 33894 / BCRC 81048 / CCUG 64013 / CIP 107961 / Muc): Amuc_0586, dTTP/UTP pyrophosphatase (B2UPE6; by sequence model)
- Albidiferax ferrireducens (strain ATCC BAA-621 / DSM 15236 / T118) (Rhodoferax ferrireducens): Rfer_2081, dTTP/UTP pyrophosphatase (Q21WP7; by sequence model)
- Alcanivorax borkumensis (strain ATCC 700651 / DSM 11573 / NCIMB 13689 / SK2): ABO_0533, dTTP/UTP pyrophosphatase (Q0VS67; by sequence model)
- Aliivibrio fischeri (strain ATCC 700601 / ES114) (Vibrio fischeri): VF_0375, dTTP/UTP pyrophosphatase (Q5E7X6; by sequence model)
- Alkalilimnicola ehrlichii (strain ATCC BAA-1101 / DSM 17681 / MLHE-1): Mlg_0408, dTTP/UTP pyrophosphatase (Q0ABM5; by sequence model)
- Alkaliphilus metalliredigens (strain QYMF): Amet_2288, dTTP/UTP pyrophosphatase (A6TQH7; by sequence model)
- Alkaliphilus oremlandii (strain OhILAs) (Clostridium oremlandii (strain OhILAs)): Clos_1767, dTTP/UTP pyrophosphatase (A8MHM5; by sequence model)
- Anaeromyxobacter dehalogenans (strain 2CP-C): Adeh_2502, dTTP/UTP pyrophosphatase (Q2IKU4; by sequence model)
- Anaeromyxobacter dehalogenans (strain ATCC BAA-258 / DSM 21875 / 2CP-1): A2cp1_1450, dTTP/UTP pyrophosphatase (B8JH92; by sequence model)
- Anaeromyxobacter sp. (strain Fw109-5): Anae109_1366, dTTP/UTP pyrophosphatase (A7HA27; by sequence model)
- Anaeromyxobacter sp. (strain K): AnaeK_1353, dTTP/UTP pyrophosphatase (B4UJ23; by sequence model)
- Aquifex aeolicus (strain VF5): aq_1718, dTTP/UTP pyrophosphatase (O67613; by sequence model)
- Aromatoleum aromaticum (strain DSM 19018 / LMG 30748 / EbN1) (Azoarcus sp. (strain EbN1)): AZOSEA22460, dTTP/UTP pyrophosphatase (Q5P2U3; by sequence model)
- Bacillus anthracis: maf, dTTP/UTP pyrophosphatase (Q81LD6; by sequence model)
- Bacillus anthracis (strain A0248): maf, dTTP/UTP pyrophosphatase (C3P9E0; by sequence model)
- Bacillus anthracis (strain CDC 684 / NRRL 3495): maf, dTTP/UTP pyrophosphatase (C3L6Y6; by sequence model)
- Bacillus cereus (strain 03BB102): maf, dTTP/UTP pyrophosphatase (C1ETQ1; by sequence model)
- Bacillus cereus (strain AH187): maf, dTTP/UTP pyrophosphatase (B7HQL2; by sequence model)
- Bacillus cereus (strain AH820): maf, dTTP/UTP pyrophosphatase (B7JQ48; by sequence model)
- Bacillus cereus (strain ATCC 10987 / NRS 248): maf, dTTP/UTP pyrophosphatase (Q72ZX1; by sequence model)
- Bacillus cereus (strain ATCC 14579 / DSM 31 / CCUG 7414 / JCM 2152 / NBRC 15305 / NCIMB 9373 / NCTC 2599 / NRRL B-3711): maf, dTTP/UTP pyrophosphatase (Q817R9; by sequence model)
- Bacillus cereus (strain B4264): maf, dTTP/UTP pyrophosphatase (B7HE87; by sequence model)
- Bacillus cereus (strain G9842): maf, dTTP/UTP pyrophosphatase (B7IIW6; by sequence model)
- Bacillus cereus (strain Q1): maf, dTTP/UTP pyrophosphatase (B9IZ30; by sequence model)
- Bacillus cereus (strain ZK / E33L): maf, dTTP/UTP pyrophosphatase (Q633Y9; by sequence model)
- Bacillus cytotoxicus (strain DSM 22905 / CIP 110041 / 391-98 / NVH 391-98): maf, dTTP/UTP pyrophosphatase (A7GTD6; by sequence model)
- Bacillus licheniformis (strain ATCC 14580 / DSM 13 / JCM 2505 / CCUG 7422 / NBRC 12200 / NCIMB 9375 / NCTC 10341 / NRRL NRS-1264 / Gibson 46): maf, dTTP/UTP pyrophosphatase (Q65GL2; by sequence model)
- Bacillus mycoides (strain KBAB4) (Bacillus weihenstephanensis): maf, dTTP/UTP pyrophosphatase (A9VIS9; by sequence model)
- Bacillus pumilus (strain SAFR-032): maf, dTTP/UTP pyrophosphatase (A8FFU1; by sequence model)
- Bacillus thuringiensis subsp. konkukian (strain 97-27): maf, dTTP/UTP pyrophosphatase (Q6HD71; by sequence model)
- Bacillus velezensis (strain DSM 23117 / BGSC 10A6 / LMG 26770 / FZB42) (Bacillus amyloliquefaciens subsp. plantarum): maf, dTTP/UTP pyrophosphatase (A7Z794; by sequence model)
- Bacteroides fragilis (strain ATCC 25285 / DSM 2151 / CCUG 4856 / JCM 11019 / LMG 10263 / NCTC 9343 / Onslow / VPI 2553 / EN-2): BF3120, dTTP/UTP pyrophosphatase (Q5LAQ8; by sequence model)
- Bacteroides fragilis (strain YCH46): BF3281, dTTP/UTP pyrophosphatase (Q64R56; by sequence model)
- Bacteroides thetaiotaomicron (strain ATCC 29148 / DSM 2079 / JCM 5827 / CCUG 10774 / NCTC 10582 / VPI-5482 / E50): BT_1676, dTTP/UTP pyrophosphatase (Q8A749; by sequence model)
- Bartonella henselae (strain ATCC 49882 / DSM 28221 / CCUG 30454 / Houston 1) (Rochalimaea henselae): BH14130, dTTP/UTP pyrophosphatase (Q6G253; by sequence model)
- Bartonella quintana (strain Toulouse) (Rochalimaea quintana): BQ11190, dTTP/UTP pyrophosphatase (Q6G132; by sequence model)
- Bdellovibrio bacteriovorus (strain ATCC 15356 / DSM 50701 / NCIMB 9529 / HD100): Bd0469, dTTP/UTP pyrophosphatase (Q6MQJ7; by sequence model)
- Bordetella avium (strain 197N): BAV2213, dTTP/UTP pyrophosphatase (Q2KYV3; by sequence model)
- Bordetella bronchiseptica (strain ATCC BAA-588 / NCTC 13252 / RB50) (Alcaligenes bronchisepticus): BB1865, dTTP/UTP pyrophosphatase (Q7WL84; by sequence model)
- Bordetella parapertussis (strain 12822 / ATCC BAA-587 / NCTC 13253): BPP2416, dTTP/UTP pyrophosphatase (Q7W7U4; by sequence model)
- Bordetella pertussis (strain Tohama I / ATCC BAA-589 / NCTC 13251): BP2314, dTTP/UTP pyrophosphatase (Q7VWE3; by sequence model)
- Bradyrhizobium diazoefficiens (strain JCM 10833 / BCRC 13528 / IAM 13628 / NBRC 14792 / USDA 110): blr1259, dTTP/UTP pyrophosphatase (Q89V00; by sequence model)
- Bradyrhizobium sp. (strain BTAi1 / ATCC BAA-1182): BBta_0900, dTTP/UTP pyrophosphatase (A5EAG4; by sequence model)
- Brucella abortus (strain 2308): BAB1_0281, dTTP/UTP pyrophosphatase (Q2YPC2; by sequence model)
- Brucella abortus biovar 1 (strain 9-941): BruAb1_0276, dTTP/UTP pyrophosphatase (Q57FA3; by sequence model)
- Brucella melitensis biotype 1 (strain ATCC 23456 / CCUG 17765 / NCTC 10094 / 16M): BMEI1672, dTTP/UTP pyrophosphatase (Q8YF55; by sequence model)
- Brucella suis biovar 1 (strain 1330): maf-1, dTTP/UTP pyrophosphatase (Q8G2R6; by sequence model)
- Burkholderia lata (strain ATCC 17760 / DSM 23089 / LMG 22485 / NCIMB 9086 / R18194 / 383): Bcep18194_A5627, dTTP/UTP pyrophosphatase (Q39E95; by sequence model)
- Burkholderia mallei (strain ATCC 23344): BMA1890, dTTP/UTP pyrophosphatase (Q62II4; by sequence model)
- Burkholderia orbicola (strain AU 1054): Bcen_1688, dTTP/UTP pyrophosphatase (Q1BUW3; by sequence model)
- Burkholderia pseudomallei (strain 1710b): BURPS1710b_1378, dTTP/UTP pyrophosphatase (Q3JUG5; by sequence model)
- Burkholderia pseudomallei (strain K96243): BPSL1159, dTTP/UTP pyrophosphatase (Q63VT5; by sequence model)
- Burkholderia thailandensis (strain ATCC 700388 / DSM 13276 / CCUG 48851 / CIP 106301 / E264): BTH_I1009, dTTP/UTP pyrophosphatase (Q2SZT6; by sequence model)
- Caldanaerobacter subterraneus subsp. tengcongensis (strain DSM 15242 / JCM 11007 / NBRC 100824 / MB4) (Thermoanaerobacter tengcongensis): maf, dTTP/UTP pyrophosphatase (Q8RBC6; by sequence model)
- Caldicellulosiruptor bescii (strain ATCC BAA-1888 / DSM 6725 / KCTC 15123 / Z-1320) (Anaerocellum thermophilum): Athe_1300, dTTP/UTP pyrophosphatase (B9MRU6; by sequence model)
- Caldicellulosiruptor saccharolyticus (strain ATCC 43494 / DSM 8903 / Tp8T 6331): Csac_1865, dTTP/UTP pyrophosphatase (A4XKL5; by sequence model)
- Carboxydothermus hydrogenoformans (strain ATCC BAA-161 / DSM 6008 / Z-2901): CHY_0340, dTTP/UTP pyrophosphatase (Q3AF81; by sequence model)
- Caulobacter vibrioides (strain ATCC 19089 / CIP 103742 / CB 15) (Caulobacter crescentus): CC_2342, dTTP/UTP pyrophosphatase (Q9A5V5; by sequence model)
- Cereibacter sphaeroides (strain ATCC 17023 / DSM 158 / JCM 6121 / CCUG 31486 / LMG 2827 / NBRC 12203 / NCIMB 8253 / ATH 2.4.1.) (Rhodobacter sphaeroides): RHOS4_22300, dTTP/UTP pyrophosphatase (Q3J086; by sequence model)
- Chelativorans sp. (strain BNC1): Meso_0186, dTTP/UTP pyrophosphatase (Q11LY4; by sequence model)
- Chlamydia abortus (strain DSM 27085 / S26/3) (Chlamydophila abortus): CAB310, dTTP/UTP pyrophosphatase (Q5L6G5; by sequence model)
- Chlamydia caviae (strain ATCC VR-813 / DSM 19441 / 03DC25 / GPIC) (Chlamydophila caviae): CCA_00314, dTTP/UTP pyrophosphatase (Q823U1; by sequence model)
- Chlamydia felis (strain Fe/C-56) (Chlamydophila felis): CF0689, dTTP/UTP pyrophosphatase (Q253S7; by sequence model)
- Chlamydia trachomatis serovar A (strain ATCC VR-571B / DSM 19440 / HAR-13): CTA_0378, dTTP/UTP pyrophosphatase (Q3KM09; by sequence model)
- Chlamydia trachomatis serovar D (strain ATCC VR-885 / DSM 19411 / UW-3/Cx): CT_349, dTTP/UTP pyrophosphatase (O84353; by sequence model)
- Chlamydia trachomatis serovar L2 (strain ATCC VR-902B / DSM 19102 / 434/Bu): CTL0603, dTTP/UTP pyrophosphatase (B0B7R8; by sequence model)
- Chlamydia trachomatis serovar L2b (strain UCH-1/proctitis): CTLon_0601, dTTP/UTP pyrophosphatase (B0BBY3; by sequence model)
- Chlorobaculum parvum (strain DSM 263 / NCIMB 8327) (Chlorobium vibrioforme subsp. thiosulfatophilum): Cpar_1237, dTTP/UTP pyrophosphatase (B3QNY9; by sequence model)
- Chlorobaculum tepidum (strain ATCC 49652 / DSM 12025 / NBRC 103806 / TLS) (Chlorobium tepidum): maf, dTTP/UTP pyrophosphatase (Q8KDS1; by sequence model)
- Chlorobium chlorochromatii (strain CaD3): Cag_1393, dTTP/UTP pyrophosphatase (Q3AQS4; by sequence model)
- Chlorobium luteolum (strain DSM 273 / BCRC 81028 / 2530) (Pelodictyon luteolum): Plut_1179, dTTP/UTP pyrophosphatase (Q3B3P0; by sequence model)
- Chlorobium phaeovibrioides (strain DSM 265 / 1930) (Prosthecochloris vibrioformis (strain DSM 265)): Cvib_0777, dTTP/UTP pyrophosphatase (A4SE83; by sequence model)
- Christiangramia forsetii (strain DSM 17595 / CGMCC 1.15422 / KT0803) (Gramella forsetii): GFO_1813, dTTP/UTP pyrophosphatase (A0M2D8; by sequence model)
- Chromobacterium violaceum (strain ATCC 12472 / DSM 30191 / JCM 1249 / CCUG 213 / NBRC 12614 / NCIMB 9131 / NCTC 9757 / MK): CV_0124, dTTP/UTP pyrophosphatase (Q7P1T8; by sequence model)
- Chromohalobacter israelensis (strain ATCC BAA-138 / DSM 3043 / CIP 106854 / NCIMB 13768 / 1H11) (Chromohalobacter salexigens): Csal_2237, dTTP/UTP pyrophosphatase (Q1QVC0; by sequence model)
- Citrifermentans bemidjiense (strain ATCC BAA-1014 / DSM 16622 / JCM 12645 / Bem) (Geobacter bemidjiensis): Gbem_2708, dTTP/UTP pyrophosphatase (B5EHR3; by sequence model)
- Clostridioides difficile (strain 630) (Peptoclostridium difficile): CD630_11430, dTTP/UTP pyrophosphatase (Q18B07; by sequence model)
- Clostridium acetobutylicum (strain ATCC 824 / DSM 792 / JCM 1419 / IAM 19013 / LMG 5710 / NBRC 13948 / NRRL B-527 / VKM B-1787 / 2291 / W): CA_C1240, dTTP/UTP pyrophosphatase (Q97JN3; by sequence model)
- Clostridium beijerinckii (strain ATCC 51743 / NCIMB 8052) (Clostridium acetobutylicum): Cbei_0489, dTTP/UTP pyrophosphatase (A6LQP7; by sequence model)
- Clostridium botulinum (strain 657 / Type Ba4): CLJ_B3262, dTTP/UTP pyrophosphatase (C3L3L1; by sequence model)
- Clostridium botulinum (strain ATCC 19397 / Type A): CLB_3029, dTTP/UTP pyrophosphatase (A7FXW4; by sequence model)
- Clostridium botulinum (strain Alaska E43 / Type E3): CLH_0546, dTTP/UTP pyrophosphatase (B2V089; by sequence model)
- Clostridium botulinum (strain Eklund 17B / Type B): CLL_A0561, dTTP/UTP pyrophosphatase (B2TK54; by sequence model)
- Clostridium botulinum (strain Hall / ATCC 3502 / NCTC 13319 / Type A): CBO3004, dTTP/UTP pyrophosphatase (A5I684; by sequence model)
- Clostridium botulinum (strain Kyoto / Type A2): CLM_3400, dTTP/UTP pyrophosphatase (C1FVY3; by sequence model)
- Clostridium botulinum (strain Langeland / NCTC 10281 / Type F): CLI_3058, dTTP/UTP pyrophosphatase (A7GHM0; by sequence model)
- Clostridium botulinum (strain Loch Maree / Type A3): CLK_2388, dTTP/UTP pyrophosphatase (B1KZT1; by sequence model)
- Clostridium botulinum (strain Okra / Type B1): CLD_1540, dTTP/UTP pyrophosphatase (B1IM03; by sequence model)
- Clostridium kluyveri (strain ATCC 8527 / DSM 555 / NBRC 12016 / NCIMB 10680 / K1): CKL_0864, dTTP/UTP pyrophosphatase (A5N6I4; by sequence model)
- Clostridium kluyveri (strain NBRC 12016): CKR_0777, dTTP/UTP pyrophosphatase (B9E003; by sequence model)
- Clostridium novyi (strain NT): NT01CX_1686, dTTP/UTP pyrophosphatase (A0PZG3; by sequence model)
- Clostridium perfringens (strain 13 / Type A): maf, dTTP/UTP pyrophosphatase (Q8XIH4; by sequence model)
- Clostridium perfringens (strain ATCC 13124 / DSM 756 / JCM 1290 / NCIMB 6125 / NCTC 8237 / Type A): CPF_2400, dTTP/UTP pyrophosphatase (Q0TNG7; by sequence model)
- Clostridium perfringens (strain SM101 / Type A): CPR_2112, dTTP/UTP pyrophosphatase (Q0SR36; by sequence model)
- Clostridium tetani (strain Massachusetts / E88): CTC_02076, dTTP/UTP pyrophosphatase (Q892M0; by sequence model)
- Colwellia psychrerythraea (strain 34H / ATCC BAA-681) (Vibrio psychroerythus): CPS_4557, dTTP/UTP pyrophosphatase (Q47VG7; by sequence model)
- Cupriavidus metallidurans (strain ATCC 43123 / DSM 2839 / NBRC 102507 / CH34) (Ralstonia metallidurans): Rmet_0779, dTTP/UTP pyrophosphatase (Q1LQB1; by sequence model)
- Cupriavidus pinatubonensis (strain JMP 134 / LMG 1197) (Cupriavidus necator (strain JMP 134)): Reut_A2528, dTTP/UTP pyrophosphatase (Q46Y94; by sequence model)
- Cytophaga hutchinsonii (strain ATCC 33406 / DSM 1761 / CIP 103989 / NBRC 15051 / NCIMB 9469 / D465): CHU_1308, dTTP/UTP pyrophosphatase (Q11VI6; by sequence model)
- Dechloromonas aromatica (strain RCB): Daro_0172, dTTP/UTP pyrophosphatase (Q47JQ0; by sequence model)
- Dehalococcoides mccartyi (strain ATCC BAA-2100 / JCM 16839 / KCTC 5957 / BAV1): DehaBAV1_0949, dTTP/UTP pyrophosphatase (A5FQJ4; by sequence model)
- Dehalococcoides mccartyi (strain ATCC BAA-2266 / KCTC 15142 / 195) (Dehalococcoides ethenogenes (strain 195)): DET1120, dTTP/UTP pyrophosphatase (Q3Z7G4; by sequence model)
- Dehalococcoides mccartyi (strain CBDB1): cbdbA1046, dTTP/UTP pyrophosphatase (Q3ZY38; by sequence model)
- Deinococcus geothermalis (strain DSM 11300 / CIP 105573 / AG-3a): Dgeo_1267, dTTP/UTP pyrophosphatase (Q1IYX1; by sequence model)
- Deinococcus radiodurans (strain ATCC 13939 / DSM 20539 / JCM 16871 / CCUG 27074 / LMG 4051 / NBRC 15346 / NCIMB 9279 / VKM B-1422 / R1): DR_1206, dTTP/UTP pyrophosphatase (Q9RV24; by sequence model)
- Desulfitobacterium hafniense (strain Y51): DSY3181, dTTP/UTP pyrophosphatase (Q24SM2; by sequence model)
- Desulforamulus reducens (strain ATCC BAA-1160 / DSM 100696 / MI-1) (Desulfotomaculum reducens): Dred_2550, dTTP/UTP pyrophosphatase (A4J7K7; by sequence model)
- Desulfotalea psychrophila (strain LSv54 / DSM 12343): DP1711, dTTP/UTP pyrophosphatase (Q6AMI5; by sequence model)
- Dictyoglomus thermophilum (strain ATCC 35947 / DSM 3960 / H-6-12): DICTH_1299, dTTP/UTP pyrophosphatase (B5YF11; by sequence model)
- Dictyoglomus turgidum (strain DSM 6724 / Z-1310): Dtur_1405, dTTP/UTP pyrophosphatase (B8E0U2; by sequence model)
- Elusimicrobium minutum (strain Pei191): Emin_0602, dTTP/UTP pyrophosphatase (B2KC30; by sequence model)
- Enterobacter sp. (strain 638): nudI, Nucleoside triphosphatase NudI (A4WDK7; by sequence model)
- Enterococcus faecalis (strain ATCC 700802 / V583): maf, dTTP/UTP pyrophosphatase (Q82ZA4; by sequence model)
- Escherichia coli (strain 55989 / EAEC): nudI, Nucleoside triphosphatase NudI (B7LAR6; by sequence model)
- Escherichia coli (strain ATCC 8739 / DSM 1576 / NBRC 3972 / NCIMB 8545 / WDCM 00012 / Crooks): nudI, Nucleoside triphosphatase NudI (B1IXT6; by sequence model)
- Escherichia coli (strain K12 / DH10B): nudI, Nucleoside triphosphatase NudI (B1X8W4; by sequence model)
- Escherichia coli (strain K12 / MC4100 / BW2952): nudI, Nucleoside triphosphatase NudI (C4ZU93; by sequence model)
- Escherichia coli (strain SE11): nudI, Nucleoside triphosphatase NudI (B6I7J4; by sequence model)
- Escherichia coli (strain SMS-3-5 / SECEC): nudI, Nucleoside triphosphatase NudI (B1LLK5; by sequence model)
- Escherichia coli (strain UTI89 / UPEC): yceF2, dTTP/UTP pyrophosphatase (Q1R692; by sequence model); nudI, Nucleoside triphosphatase NudI (Q1R9G4; by sequence model)
- Escherichia coli O127:H6 (strain E2348/69 / EPEC): nudI, Nucleoside triphosphatase NudI (B7UFR3; by sequence model)
- Escherichia coli O139:H28 (strain E24377A / ETEC): nudI, Nucleoside triphosphatase NudI (A7ZP69; by sequence model)
- Escherichia coli O157:H7: yhdE, dTTP/UTP pyrophosphatase (P58629; by sequence model); nudI, Nucleoside triphosphatase NudI (Q8XE00; by sequence model)
- Escherichia coli O17:K52:H18 (strain UMN026 / ExPEC): nudI, Nucleoside triphosphatase NudI (B7N5L6; by sequence model)
- Escherichia coli O1:K1 / APEC: nudI, Nucleoside triphosphatase NudI (A1ADA3; by sequence model)
- Escherichia coli O45:K1 (strain S88 / ExPEC): nudI, Nucleoside triphosphatase NudI (B7MG18; by sequence model)
- Escherichia coli O6:H1 (strain CFT073 / ATCC 700928 / UPEC): yhdE, dTTP/UTP pyrophosphatase (Q8FD47; by sequence model); nudI, Nucleoside triphosphatase NudI (Q8FFM5; by sequence model)
- Escherichia coli O6:K15:H31 (strain 536 / UPEC): yceF2, dTTP/UTP pyrophosphatase (Q0TCL8; by sequence model); nudI, Nucleoside triphosphatase NudI (Q0TFJ1; by sequence model)
- Escherichia coli O7:K1 (strain IAI39 / ExPEC): nudI, Nucleoside triphosphatase NudI (B7NN72; by sequence model)
- Escherichia coli O8 (strain IAI1): nudI, Nucleoside triphosphatase NudI (B7M5T3; by sequence model)
- Escherichia coli O81 (strain ED1a): nudI, Nucleoside triphosphatase NudI (B7MXT2; by sequence model)
- Escherichia coli O9:H4 (strain HS): nudI, Nucleoside triphosphatase NudI (A8A2B8; by sequence model)
- Escherichia fergusonii (strain ATCC 35469 / DSM 13698 / CCUG 18766 / IAM 14443 / JCM 21226 / LMG 7866 / NBRC 102419 / NCTC 12128 / CDC 0568-73): nudI, Nucleoside triphosphatase NudI (B7LM80; by sequence model)
- Exiguobacterium artemiae (strain DSM 17290 / CCUG 55495 / CIP 109462 / JCM 13490 / 255-15) (Exiguobacterium sibiricum): Exig_2117, dTTP/UTP pyrophosphatase (B1YJT1; by sequence model)
- Flavobacterium johnsoniae (strain ATCC 17061 / DSM 2064 / JCM 8514 / BCRC 14874 / CCUG 350202 / NBRC 14942 / NCIMB 11054 / UW101) (Cytophaga johnsonae): Fjoh_2955, dTTP/UTP pyrophosphatase (A5FFP4; by sequence model)
- Flavobacterium psychrophilum (strain ATCC 49511 / DSM 21280 / CIP 103535 / JIP02/86): FP1422, dTTP/UTP pyrophosphatase (A6GZH5; by sequence model)
- Fusobacterium nucleatum subsp. nucleatum (strain ATCC 25586 / DSM 15643 / BCRC 10681 / CIP 101130 / JCM 8532 / KCTC 2640 / LMG 13131 / VPI 4355): FN0759, dTTP/UTP pyrophosphatase (Q8RFE6; by sequence model)
- Geobacillus kaustophilus (strain HTA426): maf, dTTP/UTP pyrophosphatase (Q5KWN2; by sequence model)
- Geobacillus sp. (strain WCH70): maf, dTTP/UTP pyrophosphatase (C5D5H8; by sequence model)
- Geobacter metallireducens (strain ATCC 53774 / DSM 7210 / GS-15): Gmet_0895, dTTP/UTP pyrophosphatase (Q39X87; by sequence model)
- Geobacter sp. (strain M21): GM21_1532, dTTP/UTP pyrophosphatase (C6E559; by sequence model)
- Geobacter sulfurreducens (strain ATCC 51573 / DSM 12127 / PCA): GSU2545, dTTP/UTP pyrophosphatase (Q74A46; by sequence model)
- Geotalea uraniireducens (strain Rf4) (Geobacter uraniireducens): Gura_3686, dTTP/UTP pyrophosphatase (A5G7S1; by sequence model)
- Gloeobacter violaceus (strain ATCC 29082 / PCC 7421): glr2715, dTTP/UTP pyrophosphatase (Q7NH22; by sequence model)
